Reaction: hydrogencarbonate (MNXM1094693) [side 1] + glycolithocholate 3-sulfate (MNXM1371797) [side 2] + glutathione (MNXM490899) [side 1] = hydrogencarbonate (MNXM1094693) [side 2] + glycolithocholate 3-sulfate (MNXM1371797) [side 1] + glutathione (MNXM490899) [side 2]
Mass and charge balanced. Transport between compartments.
Compounds:
- hydrogencarbonate (MNXM1094693; chebi:17544), CHO3, charge -1, SMILES [H]OC(=O)[O-]
- glycolithocholate 3-sulfate (MNXM1371797; chebi:60007), C26H41NO7S, charge -2, SMILES C[C@H](CCC(=O)NCC(=O)[O-])[C@H]1CC[C@H]2[C@@H]3CC[C@@H]4C[C@H](OS(=O)(=O)[O-])CC[C@]4(C)[C@H]3CC[C@]12C
- glutathione (MNXM490899; chebi:57925), C10H16N3O6S, charge -1, SMILES [NH3+][C@@H](CCC(=O)N[C@@H](CS)C(=O)NCC(=O)[O-])C(=O)[O-]

The same reaction in each source database:
- BiGG: Reduced glutathione [extracellular] + Bicarbonate [extracellular] + Sulfoglycolithocholate(2-) [cytosol] = Reduced glutathione [cytosol] + Bicarbonate [cytosol] + Sulfoglycolithocholate(2-) [extracellular]
- VMH: Bicarbonate [cytosol] + Reduced glutathione [cytosol] + sulfoglycolithocholate(2-) [extracellular] => Bicarbonate [extracellular] + Reduced glutathione [extracellular] + sulfoglycolithocholate(2-) [cytosol]

Names: Resistance-Nodulation-Cell Division (RND)
EC numbers: 2.A.60.1.14
Source identifiers: BiGG r2149, VMH r2149
MetaNetX MNXR106046
